Myoc (MGI:MGI:1202864)
GO-CAM causal activity model. Organism: Mus musculus.

Annotated activities:
- Myoc has protein binding; input Olfm3 [PMID 12019210]
Other statements:
- Myoc (located in extracellular region) [PMID 12019210]